# EIF2A
Organism: Homo sapiens
Identifier: Q9BY44
Protein name: Eukaryotic translation initiation factor 2A

Regulation collected from pathway and interaction resources:
- EIF2AK2 (Interferon-induced, double-stranded RNA-activated protein kinase) inhibits EIF2A [BioGRID, HINT, Kinexus, SPIKE, Wang; PMID 16179258, 18835251, 22268531, 26216977, 29070839, 15314157, 16288713]
- EIF2AK3 (Eukaryotic translation initiation factor 2-alpha kinase 3) inhibits (majority of sources) or activates EIF2A [KEGG, Kinexus, SPIKE; PMID 15314157, 16595687]
- CASP3 (Caspase-3) inhibits EIF2A [SPIKE; PMID 10734073]
- EIF2AK4 (eIF-2-alpha kinase GCN2) inhibits (majority of sources) or activates EIF2A [KEGG, SPIKE; PMID 16595687]
- Signalling regulators without a cited paper, each acts on EIF2A: CDK2 [HPRD, PhosphoSite, iPTMnet, phosphoELM]
- Signalling regulators without a cited paper, each activates EIF2A: TGFB1, TGFB2, TGFB3, TGFBR1, TGFBR2 [Wang]; WARS1 [KEGG]
- AR (Androgen receptor) regulates transcription of EIF2A [HTRIdb; PMID 20610535]
- hsa-miR-26a-5p targets the mRNA of EIF2A [miRTarBase; PMID 32567701]
- Phosphorylation at Ser51 by EIF2AK2 [KEA; PMID 15314157]; EIF2AK3 [KEA; PMID 15314157]
- Phosphorylation at Ser517 by CDK2 [HPRD, PhosphoSite, phosphoELM]
- Phosphorylation at Thr518 by CDK2 [HPRD, PhosphoSite, phosphoELM]

Intercellular roles and location: ecm, extracellular, intracellular
NetPath pathways: Interleukin-6 (IL-6)